Organism: Homo sapiens
Source: Phospho.ELM

Substrates and sites (1):
- EIF2S1 (eukaryotic translation initiation factor 2 subunit alpha): S52 IEGMILLSELSRRRIRSINKL; PMID 17998206

Kinase or kinase group: EIF2AK3 (eukaryotic translation initiation factor 2 alpha kinase 3)
